(5S)-Albaflavenol (cpd17939) in ModelSEED biochemistry

formula C15H24O, charge 0; SMILES CC1=C2[C@@H](O)C[C@H](C)[C@]23CC[C@@H](C3)C1(C)C; InChIKey ZRRTYQUKAJCICD-AVNXNWIJSA-N

Synonyms: (+)-(5S)-epi-isozizaen-5-ol; (1R,2S,4S,8S)-2,6,7,7-tetramethyltricyclo[6.2.1.0(1,5)]undec-5-en-4-ol; (1S,3S,3aR,6S)-3,7,7,8-tetramethyl-2,3,4,5,6,7-hexahydro-1H-3a,6-methanoazulen-1-ol

KEGG C17953; MetaCyc CPD-9960; ChEBI 51480

Formed in:
- NADPH + O2 + H+ + epi-Isozizaene => H2O + NADP + (5S)-Albaflavenol (rxn15821, EC 1.14.13.106)
- O2 + 2 H+ + epi-Isozizaene + 2 reduced [2Fe-2S]-[ferredoxin] <=> H2O + (5S)-Albaflavenol + 2 oxidized [2Fe-2S]-[ferredoxin] (rxn49727)
- O2 + 2 H+ + epi-Isozizaene + 2 Reduced-ferredoxins <=> H2O + (5S)-Albaflavenol + 2 Oxidized-ferredoxins (rxn60581)
Consumed in:
- NADPH + O2 + H+ + (5S)-Albaflavenol => 2 H2O + NADP + Albaflavenone (rxn15822, EC 1.14.13.106)
- O2 + 2 H+ + (5S)-Albaflavenol + 2 reduced [2Fe-2S]-[ferredoxin] <=> 2 H2O + Albaflavenone + 2 oxidized [2Fe-2S]-[ferredoxin] (rxn49728)
- O2 + 2 H+ + (5S)-Albaflavenol + 2 Reduced-ferredoxins <=> 2 H2O + Albaflavenone + 2 Oxidized-ferredoxins (rxn59658)